# hsa-miR-1182

Organism: Homo sapiens
Source: miRTarBase
Content: experimentally tested microRNA to target interactions; genes are those of the organism named

Repressed targets with strong evidence (2):
- FMN2 (formin 2): Luciferase reporter assay, Western blotting, Microarray, Immunoprecipitaion (IP), Immunohistochemistry (IHC), qRT-PCR; PMID 31738400
- TERT (telomerase reverse transcriptase): Immunohistochemistry, Luciferase reporter assay, qRT-PCR, Western blot (site GCGAAAACCUUCCUCAGGACCCUG); PMID 25662441

Weak evidence from HITS-CLIP, PMID 19536157 (3):
- ATOSB (atos homolog B)
- NLN (neurolysin)
- CIAO1 (cytosolic iron-sulfur assembly component 1)

Weak evidence from HITS-CLIP, PMID 21572407 (2):
- MED29 (mediator complex subunit 29)
- COL13A1 (collagen type XIII alpha 1 chain)

Weak evidence from HITS-CLIP, PMID 23313552 (4):
- GTF3C4 (general transcription factor IIIC subunit 4)
- MAU2 (MAU2 sister chromatid cohesion factor)
- PRDM10 (PR/SET domain 10)
- TSKU (tsukushi, small leucine rich proteoglycan)

Weak evidence from HITS-CLIP, PMID 23824327 (10):
MYH11, RANGAP1, LRIF1, KLHL3, BDP1, TMEM109, TRUB2, GNG12, RCAN1, NANOS1

Weak evidence from HITS-CLIP, PMID 27418678 (18):
- ARSD (arylsulfatase D)
- LRRC40 (leucine rich repeat containing 40)
- ZFP14 (ZFP14 zinc finger protein)
- NXPE3 (neurexophilin and PC-esterase domain family member 3)
- RAD50 (RAD50 double strand break repair protein)
- TEX22 (testis expressed 22)
- TIMM50 (translocase of inner mitochondrial membrane 50)
- TFAM (transcription factor A, mitochondrial)
- B3GAT2 (beta-1,3-glucuronyltransferase 2)
- GSKIP (GSK3B interacting protein)
- PTPN14 (protein tyrosine phosphatase non-receptor type 14)
- MLXIP (MLX interacting protein)
- DARS1 (aspartyl-tRNA synthetase 1)
- H6PD (hexose-6-phosphate dehydrogenase/glucose 1-dehydrogenase)
- NAA20 (N-alpha-acetyltransferase 20, NatB catalytic subunit)
- TKFC (triokinase and FMN cyclase)
- PRKX (protein kinase cAMP-dependent X-linked catalytic subunit)
- LONP2 (lon peptidase 2, peroxisomal)

Weak evidence from PAR-CLIP, PMID 20371350 (3):
- ARPP19 (cAMP regulated phosphoprotein 19)
- TMEM120B (transmembrane protein 120B)
- ARID1A (AT-rich interaction domain 1A)

Weak evidence from PAR-CLIP, PMID 21572407 (3):
- RB1 (RB transcriptional corepressor 1)
- MAP3K3 (mitogen-activated protein kinase kinase kinase 3)
- AP1S1 (adaptor related protein complex 1 subunit sigma 1)

Weak evidence from PAR-CLIP, PMID 22012620 (10):
PPIC, SLC4A1, PRORP, ZNF546, CHRNB1, UTP4, RAD23B, SEC14L5, CD1D, PRR11

Weak evidence from PAR-CLIP, PMID 22100165 (1):
- TRIM25 (tripartite motif containing 25)

Weak evidence from PAR-CLIP, PMID 23446348 (3):
- MAVS (mitochondrial antiviral signaling protein)
- OARD1 (O-acyl-ADP-ribose deacylase 1)
- DYNLL2 (dynein light chain LC8-type 2)

Weak evidence from PAR-CLIP, PMID 23592263 (6):
IFRD1 EPHA2 LATS2 PAGR1 SLC2A14 UBE4B

Weak evidence from PAR-CLIP, PMID 24398324 (4):
PCSK9, PGAM5, RBBP6, ZNF622

Weak evidence from PAR-CLIP, PMID 26701625 (4):
MAP2K7, REPIN1, USP22, ZNF609

Weak evidence from PAR-CLIP, PMID 27292025 (3):
TFDP2, SLC49A4, MTRNR2L8
